RALY-AS1 (Homo sapiens): relations recorded in Comparative Toxicogenomics Database

RALY-AS1 is affected by methylisothiazolinone [PMID 31629900].